MNXR129582: aryl-alcohol oxidase

Reaction: (E,E)-2,4-hexadien-1-ol + O2 = H2O2 + (E,E)-2,4-hexadienal
Mass and charge balanced.
Compounds:
- (E,E)-2,4-hexadien-1-ol (MNXM165627; chebi:142625), C6H10O, charge 0, SMILES C/C=C/C=C/CO
- O2 (MNXM735438; chebi:15379), O2, charge 0, SMILES O=O
- H2O2 (MNXM732620; chebi:16240), H2O2, charge 0, SMILES [H]OO[H]
- (E,E)-2,4-hexadienal (MNXM734543; chebi:82334), C6H8O, charge 0, SMILES C/C=C/C=C/C=O
EC numbers: 1.1.3.7 (aryl-alcohol oxidase)

The same reaction in each source database:
- SABIO-RK 10278: O2 + 2,4-Hexadien-1-ol = H2O2 + 2,4-Hexadienal
